A KEGG ortholog group

## Pathways
  Salmonella infection (map05132)

Name of this ortholog: podocalyxin-like
KEGG ortholog K06817
Symbol: PODXL

## Genes in model organisms
  Homo sapiens (human): PODXL
  Mus musculus (house mouse): Podxl
  Rattus norvegicus (rat): Podxl
  Danio rerio (zebrafish): podxl

## References
  Kershaw DB et al. Molecular cloning and characterization of human podocalyxin-like protein. Orthologous relationship to rabbit PCLP1 and rat podocalyxin. J Biol Chem 272:15708-14 (1997) PMID:9188463
  Larrucea S et al. Expression of podocalyxin enhances the adherence, migration, and intercellular communication of cells. Exp Cell Res 314:2004-15 (2008) doi:10.1016/j.yexcr.2008.03.009
